# FA complex (Fanconi anemia complex), cytoplasmic

Organism: Homo sapiens

## Subunits
Fanconi anemia group A protein (FANCA, UniProt O15360). DNA repair protein that may operate in a postreplication repair or a cell cycle checkpoint function. May be involved in interstrand DNA cross-link repair and in the maintenance of normal chromosome stability.
Fanconi anemia group C protein (FANCC, UniProt Q00597). DNA repair protein that may operate in a postreplication repair or a cell cycle checkpoint function. May be implicated in interstrand DNA cross-link repair and in the maintenance of normal chromosome stability. Upon IFNG induction, may facilitate STAT1 activation by recruiting STAT1 to IFNGR1.
Fanconi anemia group F protein (FANCF, UniProt Q9NPI8). DNA repair protein that may operate in a postreplication repair or a cell cycle checkpoint function. May be implicated in interstrand DNA cross-link repair and in the maintenance of normal chromosome stability (By similarity).
Fanconi anemia group G protein (FANCG, UniProt O15287). DNA repair protein that may operate in a postreplication repair or a cell cycle checkpoint function. May be implicated in interstrand DNA cross-link repair and in the maintenance of normal chromosome stability. Candidate tumor suppressor gene.